Larocque2014 - Clostridium metabolic network reconstruction (BioModels MODEL1407050000): Biomass Equation
Organism: Clostridioides difficile 630
8 reactions.

reaction | equation | compartment | EC | gene rule | PMID
Bio_RNA: RNA synthesis | H2O + 1.6455 ATP + 0.3224 UTP + 0.1765 GTP + 0.1056 CTP → 1.25 phosphate + 1.25 ADP + diphosphate + ribonucleic acid | cytosol | - | - | -
Biomass: Biomass Reaction | 40 H2O + 40 ATP + 0.4 protein + 0.12 ribonucleic acid + 0.03 deoxyribonucleic acid + 0.07 lipid + 0.24 Cell Wall + 0.14 Solute Pools → 40 phosphate + 40 ADP + Biomass | cytosol | - | - | -
Bio_prot: Protein synthesis | H2O + 0.0679 L-glutamate + 39.94 ATP + 0.0399 L-phenylalanine + 0.1299 L-leucine + 0.0464 glycine + 0.0658 L-asparagine + 0.0467 L-aspartate + 0.023 L-methionine + 0.0282 L-proline + 0.0281 L-alanine + 0.0604 L-serine + 0.0293 L-glutamine + 0.1154 L-lysine + 0.0078 L-cysteine + 0.0611 L-valine + 0.1145 L-isoleucine + 0.0329 L-tyrosine + 0.0503 L-threonine + 0.035 L-arginine + 0.0113 L-histidine + 0.0063 L-tryptophan → 39.94 phosphate + 39.94 ADP + protein | cytosol | - | - | -
Bio_DNA: DNA synthesis | H2O + 4.39 ATP + 0.1409 dGTP + 0.1343 dCTP + 0.3538 dATP + 0.371 dTTP → 4.39 phosphate + 4.39 ADP + diphosphate + deoxyribonucleic acid | cytosol | - | - | -
Bio_CLP: Peptidoglycan synthesis | H2O + 4.425 ATP + 1.064 UDP-alpha-N-acetyl-D-glucosamine + 1.064 UDP-N-acetylmuramoyl-L-alanyl-D-glutamyl-meso-2,6-diaminopimelyl-D-alanyl-D-alanine → 4.425 phosphate + 4.425 ADP + 1.106 UDP + 1.106 D-alanine + Cross-linked peptidoglycan | cytosol | - | - | -
Bio_CW: Cell wall synthesis | 0.019 teichoic acid + 0.363 Cross-linked peptidoglycan → Cell Wall | cytosol | - | - | -
Bio_lip: Lipid composition | 0.0765 menaquinone + 0.0115 3-D-glucosyl-1,2-diacylglycerol + 0.0688 diglucosyl-diacylglycerol + 0.4588 L-1-phosphatidylglycerol-phosphate + 0.0574 3-phosphatidyl-1'-(3'-O-L-lysyl)glycerol + 0.1912 1,2-Diacyl-sn-glycerol + 0.0574 cardiolipin + 0.0344 lipoteichoic acid → lipid | cytosol | - | - | -
Bio_SPs: Solute Pool | 0.00033 acetyl-CoA + 0.0004 CoA + 0.5256 L-glutamate + 0.9947 phosphate + 0.0008 ATP + 0.0043 L-phenylalanine + 0.01433 NAD+ + 0.00033 NADH + 0.4775 alpha-D-glucose + 0.00267 NADPH + 0.00087 NADP+ + 0.0222 L-leucine + 0.00067 FAD + 0.0398 glycine + 0.5959 L-aspartate + 0.0222 L-methionine + 0.1293 L-proline + 0.1161 L-alanine + 0.756 L-serine + 0.0086 L-glutamine + 0.0405 L-lysine + 0.0162 L-valine + 0.0481 L-isoleucine + 0.0156 L-threonine + 0.0288 L-arginine + 0.0169 L-histidine + 0.0017 thymine + 0.0001 L-citrulline → Solute Pools | cytosol | - | - | -